Compound: Benzoyl-CoA
KEGG compound C00512
Also called: S-Benzoyl-coenzyme A

Properties
  Formula: C28H40N7O17P3S
  Exact mass: 871.1414
  Mol weight: 871.64

Reactions
  2 Benzoyl-CoA + L-Ornithine <=> 2 CoA + N2,N5-Dibenzoyl-L-ornithine (R00664, EC 2.3.1.127)
  ATP + Benzoate + CoA <=> AMP + Diphosphate + Benzoyl-CoA (R01422, EC 6.2.1.25)
  3 Malonyl-CoA + Benzoyl-CoA <=> 4 CoA + 2,4,6-Trihydroxybenzophenone + 3 CO2 (R02447, EC 2.3.1.220)
  Benzoyl-CoA + Oxygen + NADPH + H+ <=> 3-Hydroxybenzoyl-CoA + NADP+ + H2O (R02449, EC 1.14.13.58)
  alpha-Oxo-benzeneacetic acid + CoA + NAD+ <=> Benzoyl-CoA + CO2 + NADH + H+ (R02450, EC 1.2.1.58)
  Benzoyl-CoA + Reduced ferredoxin + 2 ATP + 2 H2O <=> Cyclohexa-1,5-diene-1-carbonyl-CoA + Oxidized ferredoxin + 2 Orthophosphate + 2 ADP (R02451, EC 1.3.7.8)
  Benzoyl-CoA + Glycine <=> CoA + Hippurate (R02452, EC 2.3.1.71)
  Benzoyl-CoA + Anthranilate <=> CoA + N-Benzoylanthranilate (R02453, EC 2.3.1.144)
  4-Hydroxybenzoyl-CoA + Reduced ferredoxin <=> Benzoyl-CoA + Oxidized ferredoxin + H2O (R05316, EC 1.1.7.1)
  Benzoylacetyl-CoA + CoA <=> Benzoyl-CoA + Acetyl-CoA (R05506, EC 2.3.1.16, 2.3.1.-)
  Anthraniloyl-CoA + 2 H+ <=> Benzoyl-CoA + Ammonia (R05585, EC 1.4.-.-)
  (S)-2-Benzoylsuccinyl-CoA + CoA <=> Benzoyl-CoA + Succinyl-CoA (R05587, EC 2.3.1.310, 2.3.1.-)
  10-Deacetyl-2-debenzoylbaccatin III + Benzoyl-CoA <=> 10-Deacetylbaccatin III + CoA (R06310, EC 2.3.1.166)
  3'-N-Debenzoyltaxol + Benzoyl-CoA <=> Paclitaxel + CoA (R08171, EC 2.3.1.321, 2.3.1.-)
  Piperideine + trans-Cinnamate + Benzoyl-CoA <=> Lobelanine + CoA (R08423)
  Ecgonine methyl ester + Benzoyl-CoA <=> Cocaine + CoA (R08430, EC 2.3.1.334, 2.3.1.-)
  Benzoyl-CoA + Benzyl alcohol <=> Benzyl benzoate + CoA (R09528, EC 2.3.1.196)
  Benzoyl-CoA + NADPH + H+ + Oxygen <=> 2,3-Epoxy-2,3-dihydrobenzoyl-CoA + NADP+ + H2O (R09555, EC 1.14.13.208)
  3 Malonyl-CoA + Benzoyl-CoA <=> 4 CoA + 3,5-Dihydroxybiphenyl + 4 CO2 (R09621, EC 2.3.1.177)
  Benzoyl-CoA + Reduced acceptor <=> Cyclohexa-1,5-diene-1-carbonyl-CoA + Acceptor (R10961, EC 1.3.-.-)
  Isophthalyl-CoA <=> Benzoyl-CoA + CO2 (R12486, EC 4.1.1.118)

Pathways
  Phenylalanine metabolism (map00360)
  Benzoate degradation (map00362)
  Toluene degradation (map00623)
  Aminobenzoate degradation (map00627)
  Ethylbenzene degradation (map00642)
  Biosynthesis of alkaloids derived from ornithine, lysine and nicotinic acid (map01064)
  Metabolic pathways (map01100)
  Microbial metabolism in diverse environments (map01120)
  Degradation of aromatic compounds (map01220)

Modules
  Toluene degradation, anaerobic, toluene => benzoyl-CoA (M00418)
  Benzoyl-CoA degradation, benzoyl-CoA => 3-hydroxypimeloyl-CoA (M00541)

Cross-references
  CAS: 6756-74-7
  PubChem: 3795
  ChEBI: 15515
  PDB-CCD: BYC[PDBj]
  NIKKAJI: J397.338G
